Organism: Homo sapiens
Source: UniProt_keyword, functional category of intercellular communication
Parent category: secreted peptidase

Members (18):
1. ADAM15, ADAMTS14, ADAMTS2, MMP1, MMP10, MMP11, MMP13, MMP16, MMP19, MMP2, MMP26, MMP27, MMP3, MMP7, MMP8, MMP9, PEPD, PRTN3

Category: collagen degrading